# tnaCAB

Organism: Escherichia coli K-12 MG1655
Source: RegulonDB 14.5
Location: 3888435-3891483, forward strand
Promoter sequences: the transcription start is the capital letter

Genes in order:
1. tnaC (b3707): tnaAB operon leader peptide
2. tnaA (b3708): tryptophanase
3. tnaB (b3709): tryptophan:H+ symporter TnaB

Transcription units:
- tnaC, from promoter tnaCp (sigma70), start -24 from tnaC, sequence cgattcacatttaaacaatttcagaatagacaaaaactctgagtgtaataatgtagcctcGtgtcttgcgaggataagtgc; activated by TorR-Pasp, CRP-cyclic-AMP; ends at a mapped terminator. Weak evidence, PMID 6284718, 9045840.
- tnaA, tnaB; activated by ZraR-phosphorylated. Weak evidence, PMID 30389436.
- tnaC, tnaA, tnaB, from promoter tnaCp (sigma70), start -24 from tnaC, sequence cgattcacatttaaacaatttcagaatagacaaaaactctgagtgtaataatgtagcctcGtgtcttgcgaggataagtgc; activated by TorR-Pasp, CRP-cyclic-AMP; ends at a mapped terminator. Weak evidence, PMID 3902796, 6268608, 6284718, 7052072, 8501042, 11050101, 10869076, 8682777, 18424524, 27631134, 7543478, 30382577, 24375106, 2345136, 11470925, 11880383, 14563884, 8522534, 30389436, 17293419.
